Curated chemical-gene interactions, Comparative Toxicogenomics Database
Organism: Gallus gallus

The compound results in decreased activity of protein:
- FGF2 (PMID 10569980)

Compound: Hexadimethrine Bromide (MeSH D006583)
